Relations of Homo sapiens TCTA in Comparative Toxicogenomics Database, through Pathway Commons

TCTA is affected by antimycin A [PMID 33512557]; butanal [PMID 26079696]; cadmium atom [PMID 35301059]; deguelin [PMID 33512557]; dicrotophos [PMID 28302478]; diuron [PMID 35967413]; isotretinoin [PMID 20436886]; methyl methanesulfonate [PMID 23649840]; paracetamol [PMID 22230336, 33387578]; pyrimidifen [PMID 33512557]; quercetin [PMID 21632981]; rotenone [PMID 33512557]; tebufenpyrad [PMID 33512557]; valproic acid [PMID 23179753, 24383497, 25192806, 25979313, 29154799].